L-proline biosynthesis in Leptospira biflexa serovar Patoc (strain Patoc 1 / ATCC 23582 / Paris)

Class: Amino-acid biosynthesis

Sub-pathway: L-glutamate 5-semialdehyde from L-glutamate
Step 2 of 2: Gamma-glutamyl phosphate reductase, gene proA (LEPBI_I1778), UniProt B0SRT9, EC 1.2.1.41
  L-glutamate 5-semialdehyde + phosphate + NADP(+) = L-glutamyl 5-phosphate + NADPH + H(+) [RHEA:19541]
  Location: Cytoplasm
  Function: Catalyzes the NADPH-dependent reduction of L-glutamate 5-phosphate into L-glutamate 5-semialdehyde and phosphate. The product spontaneously undergoes cyclization to form 1-pyrroline-5-carboxylate.
  Evidence for the pathway: by sequence model
